The Mg2+ Transporter-E (MgtE) Family (TC 1.A.26)
================================================

Transporter Classification Database family. Class 1: Channels/Pores; subclass 1.A: α-Type Channels.

Several functionally characterized members of the MgtE/SLC41 family have been described. These include MgtE from the Gram-positive bacterium, Bacillus firmus OF4, and MgtE from the Gram-negative bacterium, Providencia stuartii. These proteins are capable of transporting Mg2+ and Co2+ but not Ni2+. The KM values for Mg2+ and Co2+ uptake are in the 50-100 μM range. An MgtE homologue from Aeromonas hydrophila expressed in a Salmonella typhimurium strain that is deleted for all Mg2+ transporters complements the defect, both phenotypically and by allowing 57Co2+ uptake (Merino et al., 2001). MstE (1.A.26.1.2), CLC (2.A.49.6.1) and HlyC/CorC (HCC; 9.A.40.1.2) may all share a hydrophilic domain.

MgtE is a homodimeric Mg2+-selective channel and is negatively regulated by high intracellular Mg2+ concentrations where the cytoplasmic domain of MgtE acts as a Mg2+ sensor, and Mg2+-dependent gating is dependent on lipid-protein interactions (Chatterjee et al. 2020). MgtE structures in the Mg2+-bound, closed-state, and structure-based functional analyses of MgtE revealed that the binding of Mg2+ ions to the MgtE cytoplasmic domain induces channel inactivation to maintain Mg2+ homeostasis. Jin et al. 2021 determined the cryo-EM structure of a MgtE-Fab complex in the absence of Mg2+ ions. The Mg2+-free MgtE TM domain structure and its comparison with the Mg2+-bound, closed-state structure, together with functional analyses, showed the Mg2+-dependent pore opening of MgtE on the cytoplasmic side and revealed the kink motions of the TMS2 and TMS5 helices at the glycine residues, which are important for channel activity (Jin et al. 2021).

Members of the family have been sequenced from a wide variety of bacteria, archaea and eukaryotes. Their phylogeny roughly follows that of the organismal taxonomies. They have sizes that vary considerably from 311 residues for the Methanococcus thermoautotrophicum protein, 463 residues for the Synechocystis homologue, and 513 residues for the human homologue, SLC41A1. The B. firmus transporter and several homologues examined have strongly charged, hydrophilic N-terminal domains (cytoplasmic) followed by a hydrophobic C-terminal domain with 5 putative transmembrane α-helical spanners. A central 100 residues resembles archaeal inositol monophosphate dehydrogenases (Kehres and Maguire, 2002). Kehres and Maguire (2002) suggested that the MgtE proteins are secondary carriers (uniporters?) with inwardly directed polarity. Hattori et al. (2009) have considered MgtE to function by a channel mechanism. They provided evidence that the MgtE cytosolic domain acts as a Mg2+ sensor to regulate gating of the pore in response to the intracellular Mg2+ concentration. This produces a mechanism for the maintenance of homeostasis conditions (Hattori et al., 2009). Structure, mechanism and regulation have been reviewed (Payandeh et al. 2013; Sahni and Scharenberg 2013).

Mg2+ has the largest hydrated radius among all cations although its ionic radius is the smallest. How do Mg2+ transporters selectively recognize and dehydrate the large, fully hydrated Mg2+ cation for transport? Human homologues have been functionally characterized and suggested to be involved in magnesium homeostasis. Hattori et al. (2007) determined the crystal structures of the full-length Thermus thermophilus MgtE at 3.5 Å resolution, and of the cytosolic domain in the presence and absence of Mg2+ at 2.3 Å and 3.9 Å resolutions, respectively. The transporter adopts a homodimeric architecture. The carboxy-terminal domain has five TMSs. The amino-terminal cytosolic part consists of the superhelical N domain and tandemly repeated cystathionine-β-synthase domains. A solvent-accessible pore nearly traverses the transmembrane domains, with one potential Mg2+ bound to the conserved Asp 432 within the pore. The transmembrane helices #5 from both subunits close the pore through interactions with the 'connecting helices', which connect the cystathionine-β-synthase and transmembrane domains. Four putative Mg2+ ions are bound at the interface between the connecting helices and the other domains, and this may lock the closed conformation of the pore. A structural comparison of the two states of the cytosolic domains showed the Mg2+-dependent movement of the connecting helices, which might reorganize the transmembrane helices to open the pore. These findings suggest a homeostatic mechanism, in which Mg2+, bound between cytosolic domains, regulates Mg2+ flux by sensing the intracellular Mg2+ concentration. Whether this presumed regulation controls gating of an ion channel or opening of a secondary active transporter remains to be determined.

The cytosolic domain of MgtE undergoes a Mg2+-dependent structural change, which may gate the ion-conducting pore passing through the transmembrane domain. Ishitani et al. (2008) performed molecular dynamics simulations of the MgtE cytosolic domain which reproduced the structural changes of the cytosolic domain upon binding or releasing Mg2+. The roles of the N and CBS domains in the cytosolic domain and their respective Mg2+ binding sites were proposed.

Maruyama et al. (2012) showed that MgtE exhibits the channel-like electrophysiological property, i.e., Mg2+ transport occurs in accordance to the electrochemical potential of Mg2+. The Mg2+-permeation pathway opens in response to a decrease of the intracellular Mg2+ concentration, while it is completely closed at the intracellular Mg2+ concentration of 10 mM. The crystal structures of the MgtE dimer reveals that the Mg2+-sensing cytoplasmic region consists of the N and CBS domains. The Mg2+-bound state adopts a compact, globular conformation, which is stabilized by the coordination of a number of Mg2+ ions between these domains. On the other hand, in the Mg2+-unbound state, these domains are far apart, and fixed by the crystal packing. Maruyama et al. (2012) reported the backbone resonance assignments of the dimer of the cytoplasmic region of the MgtE from Thermus thermophilus with a molecular weight of 60 KDa, in the Mg2+-unbound state.

The crystal structures of bacterial CorA and MgtE Mg2+ channels revealed that both structures are unique, unlike that of any other channel or transporter (Moomaw and Maguire 2008). Although structurally quite different, both CorA and MgtE appear to be gated in a similar manner through multiple Mg2+ binding sites in the cytosolic domain of the channels. These sites essentially serve as Mg2+ 'sensors' of cytosolic Mg2+ concentration. MgtE tightly regulates the intracellular Mg2+ concentration. The dimeric structure is composed of a total of ten transmembrane α-helices, forming a central pore. Intracellular soluble domains constitute the Mg2+ sensor. The ion selectivity for Mg2+ over Ca2+ resides in a central cavity in the transmembrane pore involving a conserved aspartate residue (Asp432) from each monomer. Two different classes of binding sites are present in MgtE: a high affinity site for Mg2+ (Kd 0.3 mM) with low Ca2+ affinity (Kd 80 mM), and a medium affinity site for Mg2+ (Kd 2 mM) and Ca2+ (Kd 6 mM), tentatively assigned to the central cavity and the sensor domain, respectively (Kimura et al. 2018).

The transport reaction catalyzed by MgtE proteins is:

Mg2+ (or Co2+) (out) → Mg2+ (or Co2+) (in).